Organism: Oceanobacillus iheyensis (strain DSM 14371 / CIP 107618 / JCM 11309 / KCTC 3954 / HTE831)

Sub-pathway: L-valine from pyruvate
Step 2 of 4: Ketol-acid reductoisomerase (NADP(+)), gene ilvC (OB2621), UniProt Q8EN66, EC 1.1.1.86
  (2R)-2,3-dihydroxy-3-methylbutanoate + NADP(+) = (2S)-2-acetolactate + NADPH + H(+) [RHEA:22068]
  (2R,3R)-2,3-dihydroxy-3-methylpentanoate + NADP(+) = (S)-2-ethyl-2-hydroxy-3-oxobutanoate + NADPH + H(+) [RHEA:13493]
  Cofactors: Mg(2+)
  Function: Involved in the biosynthesis of branched-chain amino acids (BCAA). Catalyzes an alkyl-migration followed by a ketol-acid reduction of (S)-2-acetolactate (S2AL) to yield (R)-2,3-dihydroxy-isovalerate. In the isomerase reaction, S2AL is rearranged via a Mg-dependent methyl migration to produce 3-hydroxy-3-methyl-2-ketobutyrate (HMKB). In the reductase reaction, this 2-ketoacid undergoes a metal-dependent reduction by NADPH to yield (R)-2,3-dihydroxy-isovalerate.
  Evidence for the pathway: by sequence model
Step 3 of 4: Dihydroxy-acid dehydratase, gene ilvD (OB2624), UniProt Q8EN63, EC 4.2.1.9
  (2R)-2,3-dihydroxy-3-methylbutanoate => 3-methyl-2-oxobutanoate + H2O [RHEA:24809]
  (2R,3R)-2,3-dihydroxy-3-methylpentanoate => (S)-3-methyl-2-oxopentanoate + H2O [RHEA:27694]
  Cofactors: [2Fe-2S] cluster, Mg(2+)
  Function: Functions in the biosynthesis of branched-chain amino acids. Catalyzes the dehydration of (2R,3R)-2,3-dihydroxy-3-methylpentanoate (2,3-dihydroxy-3-methylvalerate) into 2-oxo-3-methylpentanoate (2-oxo-3-methylvalerate) and of (2R)-2,3-dihydroxy-3-methylbutanoate (2,3-dihydroxyisovalerate) into 2-oxo-3-methylbutanoate (2-oxoisovalerate), the penultimate precursor to L-isoleucine and L-valine, respectively.
  Evidence for the pathway: by sequence model

Pathway: L-valine biosynthesis (amino-acid biosynthesis) in Oceanobacillus iheyensis (strain DSM 14371 / CIP 107618 / JCM 11309 / KCTC 3954 / HTE831).
